Reaction: UDP (MNXM1102128) + H(+) (MNXM1) + (20S)-ginsenoside Rd (MNXM726320) = UDP-alpha-D-glucose (MNXM1364019) + (20S)-ginsenoside Rg3 (MNXM725959)
Mass and charge balanced.
Compounds:
- UDP (MNXM1102128; chebi:58223), C9H11N2O12P2, charge -3, SMILES O=C1C=CN([C@@H]2O[C@H](COP(=O)([O-])OP(=O)([O-])[O-])[C@@H](O)[C@H]2O)C(=O)N1
- H(+) (MNXM1; mnx:PROTON), H, charge 1, SMILES [H+]
- (20S)-ginsenoside Rd (MNXM726320; chebi:67988), C48H82O18, charge 0, SMILES CC(C)=CCC[C@](C)(O[C@@H]1O[C@H](CO)[C@@H](O)[C@H](O)[C@H]1O)[C@H]1CC[C@]2(C)[C@@H]1[C@H](O)C[C@@H]1[C@@]3(C)CC[C@H](O[C@@H]4O[C@H](CO)[C@@H](O)[C@H](O)[C@H]4O[C@@H]4O[C@H](CO)[C@@H](O)[C@H](O)[C@H]4O)C(C)(C)[C@@H]3CC[C@]12C
- UDP-alpha-D-glucose (MNXM1364019; chebi:58885), C15H22N2O17P2, charge -2, SMILES O=C1C=CN([C@@H]2O[C@H](COP(=O)([O-])OP(=O)([O-])O[C@H]3O[C@H](CO)[C@@H](O)[C@H](O)[C@H]3O)[C@@H](O)[C@H]2O)C(=O)N1
- (20S)-ginsenoside Rg3 (MNXM725959; chebi:67991), C42H72O13, charge 0, SMILES CC(C)=CCC[C@](C)(O)[C@H]1CC[C@]2(C)[C@@H]1[C@H](O)C[C@@H]1[C@@]3(C)CC[C@H](O[C@@H]4O[C@H](CO)[C@@H](O)[C@H](O)[C@H]4O[C@@H]4O[C@H](CO)[C@@H](O)[C@H](O)[C@H]4O)C(C)(C)[C@@H]3CC[C@]12C

The same reaction in each source database:
- MetaCyc: UDP-alpha-D-glucose + (20S)-ginsenoside Rg3 => ginsenoside Rd + UDP + H+
- Rhea: (20S)-ginsenoside Rg3 + UDP-alpha-D-glucose = (20S)-ginsenoside Rd + UDP + H(+)
- ModelSEED: UDP-glucose + 20(S)-ginsenoside Rg3 = UDP + ginsenoside Rd

Names: ginsenoside 20-O-glucosyltransferase
EC numbers: 2.4.1.363 (ginsenoside 20-O-glucosyltransferase)
Source identifiers: MetaCyc RXN-19704, Rhea 57984, ModelSEED rxn43542
MetaNetX MNXR171017
